Organism: Chlorobaculum tepidum (strain ATCC 49652 / DSM 12025 / NBRC 103806 / TLS) (Chlorobium tepidum)

Member: Phosphatidylglycerol--prolipoprotein diacylglyceryl transferase, gene lgt (CT1090), UniProt Q8KDG0, EC 2.5.1.145
  L-cysteinyl-[prolipoprotein] + a 1,2-diacyl-sn-glycero-3-phospho-(1'-sn-glycerol) = an S-1,2-diacyl-sn-glyceryl-L-cysteinyl-[prolipoprotein] + sn-glycerol 1-phosphate + H(+) [RHEA:56712]
  Location: Cell inner membrane; Multi-pass membrane protein
  Evidence for the pathway: by sequence model

Pathway: lipoprotein biosynthesis (diacylglyceryl transfer) (protein modification) in Chlorobaculum tepidum (strain ATCC 49652 / DSM 12025 / NBRC 103806 / TLS) (Chlorobium tepidum).
